CCL15-CCR1 association leading to inflammatory response (Human)
GO-CAM causal activity model. Organism: Homo sapiens.

Activities in causal order:
1. chemokine activity, enabled by CCL15 [PMID 33174007]
   input: CCR1 [PMID 23125416]
   occurs in: extracellular region [PMID 33174007]
   part of: positive regulation of inflammatory response [PMID 23125416]
   directly positively regulates (+) step 2 (CCR1 C-C chemokine receptor activity) [PMID 33174007]
2. C-C chemokine receptor activity, enabled by CCR1 [PMID 10734056]
   input: GNA14 [PMID 23125416]
   occurs in: plasma membrane [PMID 18587271]
   part of: positive regulation of inflammatory response [PMID 23125416]
   directly positively regulates (+) step 3 (GNA14 GTPase activity) [PMID 10734056]
3. GTPase activity, enabled by GNA14 [PMID 10191087]
   occurs in: cytoplasm [GO_REF:0000033]
   part of: positive regulation of inflammatory response [PMID 23125416]
   directly positively regulates (+) step 4 (TTC1 protein-macromolecule adaptor activity) [PMID 10191087]
4. protein-macromolecule adaptor activity, enabled by TTC1 [PMID 22711498]
   input: GNA14 [PMID 22711498]; RAF1 [PMID 22711498]
   occurs in: cytoplasm [PMID 22711498]
   part of: positive regulation of inflammatory response [PMID 23125416]
   indirectly positively regulates (+) step 5 (STAT3 DNA-binding transcription factor activity, RNA polymerase II-specific) [PMID 22711498]
5. DNA-binding transcription factor activity, RNA polymerase II-specific, enabled by STAT3 [PMID 17344214]
   occurs in: nucleus [PMID 12743296]
   part of: positive regulation of inflammatory response [PMID 23125416]
   indirectly positively regulates (+) step 6 (IL6 cytokine activity) [PMID 17344214]
6. cytokine activity, enabled by IL6 [PMID 12829785]
   occurs in: extracellular region [PMID 11080265]
   part of: inflammatory response [PMID 10443688]

Gene products: CCL15, CCR1, GNA14, IL6, RAF1, STAT3, TTC1